SEED subsystem: Heat shock dnaK gene cluster extended

DnaK forms chaperone machinery with co-chaperones DnaJ and GrpE, which participates actively in the response to hyperosmotic and heat shock by preventing the aggregation of stress-denatured proteins and by disaggregating proteins. In some species (e.g., in Salmonella enterica) DnaK operon is apparently induced also inside host macrophages during infection (Takaya et al., 2004). See SS: “Protein chaperons” for details

This SS is a collection of poorly characterized genes, which tend to co-localize with the hrcA-dnaK-dnaJ-grpE genes in genomes of various microbial species, and, hence, might also be involved in heat/oxidative stress response. A stunning example – a large gene cluster preserved in many Firmicutes. Furthermore, co-expression of three of these hypothetical genes with the hrcA-dnaK-dnaJ-grpE operon has been experimentally demonstrated in B. subtilis (Homuth et al., 1997). In this SS they are annotated as:
Orf35 (yqeT): Ribosomal protein L11 methyltransferase (EC 2.1.1.-)
Orf28 (yqeU): Hypothetical protein DUF558, predicted RNA methyltransferase
Orf50 (yqeV): MiaB family protein, possibly involved in tRNA or rRNA modification

Although specific functions of these and other genes in conserved cluster with dnaK operon are currently unknown, it is noteworthy that many of them are predicted to be involved in various tRNA or rRNA modifications. Since many tRNA modifications are believed to improve reading frame maintenance (Urbonavicius et al., 2001), it is tempting to speculate that the role of these additional proteins is protecting ribosomal function (e.g. accuracy of translation) during heat shock and other stresses. Indeed, MiaB-like enzymes are specifically over-represented in certain thermophiles, such as Thermotoga maritima, Aquifex aeolicus and Methanococcus jannaschii, suggesting that they might additionally participate in some thermophile-specific nucleotide modifications (Anantharaman et al., 2001). MiaB is a bifunctional radical-S-adenosylmethionine enzyme, an isopentenyl-adenosine tRNA methylthiolase that assists in the prevention of frameshift mutations (Esberg et al., 1999; Pierrel et al., 2004). It's paralog (not actual MiaB) is often present in this gene cluster.

The hypothesis that these putative additional heat-shock-related proteins are potentially involvement in improving ribosomal function during stress is further supported by the fact that “GTP-binding protein LepA” is often co-localized with these “extended dnaK gene clusters”. This universally conserved protein has been recently shown to function as an additional elongation factor required for back-translocating posttranslocational ribosomes. LepA recognizes ribosomes after a defective translocation reaction and induces a back-translocation (giving EF-G a second chance to translocate the tRNAs correctly (Qin et al., 2006))